Curated chemical-gene interactions, Comparative Toxicogenomics Database
Organism: Mus musculus

Interactions in context:
- AHR protein results in decreased abundance of the compound (PMID 29416063)
- FGF19 protein results in increased abundance of the compound (PMID 29416063)
- PPARGC1B results in increased abundance of the compound (PMID 17932310)

Effects on cell and tissue processes:
- [[Air Pollutants results in increased abundance of Particulate Matter] which affects glycerophospholipid metabolic process] which results in increased abundance of the compound, in Liver (PMID 36858098)
- [2,3,7,8-tetrachlorodibenzofuran affects lipid metabolic process] which results in increased abundance of the compound, in Liver (PMID 39140734)
- AHR protein affects the reaction [[2,3,7,8-tetrachlorodibenzofuran affects lipid metabolic process] which results in increased abundance of the compound], in Liver (PMID 39140734)
- [[Dietary Fats co-treated with bisphenol A] affects lipid metabolic process] which results in decreased abundance of the compound, in Liver (PMID 36632902)
- [[Dietary Fats co-treated with bisphenol AF] affects lipid metabolic process] which results in decreased abundance of the compound, in Liver (PMID 36632902)
- [[Dietary Fats co-treated with bisphenol AF] affects lipid metabolic process] which results in decreased abundance of the compound analog, in Liver (PMID 36632902)
- [[Dietary Fats co-treated with bisphenol F] affects lipid metabolic process] which affects the abundance of the compound analog, in Liver (PMID 36632902)
- [[Dietary Fats co-treated with bisphenol F] affects lipid metabolic process] which results in decreased abundance of the compound, in Liver (PMID 36632902)
- [GW 4064 results in increased one-carbon metabolic process] which results in increased abundance of the compound, in Liver (PMID 29416063)
- NR0B2 protein promotes the reaction [[GW 4064 results in increased one-carbon metabolic process] which results in increased abundance of the compound], in Liver (PMID 29416063)
- [Doxorubicin affects phospholipid metabolic process] which results in decreased abundance of the compound analog, in Kidney (PMID 39922518)
- [Doxorubicin affects phospholipid metabolic process] which results in increased abundance of the compound, in Kidney (PMID 39922518)

Compound: phosphatidylethanolamine (MeSH C483858)
